MNXR206336: reaction in the MetaNetX namespace

Reaction: PG(16:1(9Z)/16:1(9Z)) (MNXM73693) + phosphate (MNXM9) = Phosphatidylglycerophosphate (dihexadec-9-enoyl, n-C16:1) (MNXM739994) + H2O (WATER)
Mass and charge balanced.

The same reaction in each source database:
- VMH PGPP161: Water + Phosphatidylglycerophosphate (dihexadec-9-enoyl, n-C16:1) => hydrogenphosphate + Phosphatidylglycerol (dihexadec-9-enoyl, n-C16:1)
